A human disease entry

Genes:
* AMACR (alpha-methylacyl-CoA racemase)

Pathways:
* Primary bile acid biosynthesis (hsa00120)
* Peroxisome (hsa04146)

Networks:
* beta-Oxidation in peroxisome (nt06021)

This disease is Alpha-methylacyl-CoA racemase deficiency.
KEGG disease H02099
Also called: AMACR deficiency
Category: Inherited metabolic disorder

Alpha-methylacyl-CoA racemase (AMACR) deficiency is a rare peroxisomal disorder associated with a variable phenotype ranging from neonatal cholestasis to late-onset sensorimotor neuropathy. Homozygous mutation in the AMACR gene has been described. AMACR deficiency results in accumulation of the R- isomers of pristanic acid as well as a bile acid deficiency.

Parent group:
* Peroxisomal beta-oxidation enzyme deficiency

Classification:
* Human diseases in ICD-11 classification > 05 Endocrine, nutritional or metabolic diseases > Metabolic disorders > Inborn errors of metabolism > 5C52  Inborn errors of lipid metabolism
* Human diseases in ICD-11 classification > 05 Endocrine, nutritional or metabolic diseases > Metabolic disorders > Inborn errors of metabolism > 5C57  Peroxisomal diseases
* Pathway-based classification of diseases > Lipid/glycolipid metabolism > nt06021  beta-Oxidation in peroxisome

Cross-references:
* ICD-11: 5C52.11 5C57.1
* MeSH: C565768
* OMIM: 614307

References:
* Smith EH et al. An adult onset case of alpha-methyl-acyl-CoA racemase deficiency. J Inherit Metab Dis 33 Suppl 3:S349-53 (2010) doi:10.1007/s10545-010-9183-6
* Ferdinandusse S et al. Mutations in the gene encoding peroxisomal alpha-methylacyl-CoA racemase cause adult-onset sensory motor neuropathy. Nat Genet 24:188-91 (2000) doi:10.1038/72861
